# CRL3 E3 ubiquitin ligase complex, KLHL36 variant
Organism: Homo sapiens
Complex Portal accession: CPX-8222
Also called: BCR E3 ubiquitin ligase complex, KLHL36 variant; CRL3-KLHL36 complex
Assembly: Heterohexamer

E3 ubiquitin ligase which catalyzes the transfer of ubiquitin from an E2 enzyme to a substrate bound to a substrate receptor by promoting the formation of an isopeptide bond between the Ub carboxy-terminus and specific lysine side chains on the substrate.

Properties: The cullin protein (CUL3) acts as an assembly factor that provides a scaffold for assembly of a RING box-domain protein (RBX1) and a BTB (Bric-a-brac, Tramtrack, and Broad) domain-containing proteins as substrate receptor. The BTB adaptor domain dimerizes and recruits two CUL3 subunits into the CRL3 complex via an 8 amino acid N-terminal extension sequence of CUL3 which enables binding to the 3-box, a two-helix extension of the BTB domain, in a hydrophobic groove centrally located between the BTB and BACK domains of the adaptor. The BTB-containing proteins typically host a second protein-protein interaction domain, so that a single subunit functions as both adaptor and substrate-recognition module.

Gene Ontology: Cul3-RING ubiquitin ligase complex (GO:0031463); proteasome-mediated ubiquitin-dependent protein catabolic process (GO:0043161); ubiquitin protein ligase activity (GO:0061630); ubiquitin binding (GO:0043130)

Components:
1. RBX1 (E3 ubiquitin-protein ligase RBX1, UniProt P62877), 2 copies
2. CUL3 (Cullin-3, UniProt Q13618), 2 copies
3. KLHL36 (Kelch-like protein 36, UniProt Q8N4N3), 2 copies

EC: 2.3.2.32
Reactome: R-HSA-976101
Evidence: biological system reconstruction evidence based on inference from background scientific knowledge used in manual assertion (ECO:0005547)
References: PMID 35580799, PMID 24959344, PMID 29249570